Organism: Saccharomyces cerevisiae (strain JAY291) (Baker's yeast)

Member: Phosphatidylethanolamine N-methyltransferase, gene CHO2, UniProt C7GQ65, EC 2.1.1.17
  a 1,2-diacyl-sn-glycero-3-phosphoethanolamine + S-adenosyl-L-methionine = a 1,2-diacyl-sn-glycero-3-phospho-N-methylethanolamine + S-adenosyl-L-homocysteine + H(+) [RHEA:11164]
  Location: Endoplasmic reticulum membrane; Multi-pass membrane protein
  Function: Catalyzes the first step of the methylation pathway of phosphatidylcholine biosynthesis, the SAM-dependent methylation of phosphatidylethanolamine (PE) to phosphatidylmonomethylethanolamine (PMME).
  Evidence for the pathway: by sequence model

Pathway: phosphatidylcholine biosynthesis (phospholipid metabolism) in Saccharomyces cerevisiae (strain JAY291) (Baker's yeast).
